# Phenanthrene-3,4-diol + Oxygen <=> 2-Hydroxy-2H-benzo[h]chromene-2-carboxylate
KEGG reaction R05650

## Equation
Phenanthrene-3,4-diol + Oxygen <=> 2-Hydroxy-2H-benzo[h]chromene-2-carboxylate

## Compounds
* Oxygen (C00007, O2)
* Phenanthrene-3,4-diol (C03164, C14H10O2)
* 2-Hydroxy-2H-benzo[h]chromene-2-carboxylate (C11425, C14H10O4)

## Substrate-product pairs
* Phenanthrene-3,4-diol / 2-Hydroxy-2H-benzo[h]chromene-2-carboxylate (RC01443)

## Pathways
* Polycyclic aromatic hydrocarbon degradation (map00624)
* Metabolic pathways (map01100)
* Microbial metabolism in diverse environments (map01120)
* Degradation of aromatic compounds (map01220)

## Enzymes
* (EC 1.13.11.-)

## Orthologs
* extradiol dioxygenase (phdF, K11945)

## Comment
* PhdF
